superpathway of ubiquinol-8 biosynthesis (early decarboxylation)

Organisms with evidence: Acinetobacter calcoaceticus anitratus, Acinetobacter lwoffii, Aeromonas caviae, Aeromonas hydrophila, Allochromatium vinosum, Azotobacter chroococcum, Azotobacter vinelandii, Bordetella pertussis, Citrobacter freundii, Cupriavidus necator, Enterobacter aerogenes, Escherichia coli K-12 substr. MG1655, Halorhodospira halophila, Proteus mirabilis, Proteus vulgaris, Rubrivivax gelatinosus, Salinivibrio costicola, Serratia marcescens, Stenotrophomonas maltophilia, Xanthomonas campestris, Xanthomonas citri, Xanthomonas oryzae
Source: MetaCyc
The source copy stores no step order; order and directions below are inferred from shared metabolites.

Reactions in order:
1. prenyl diphosphate + isopentenyl diphosphate => geranyl diphosphate + diphosphate (EC 2.5.1.1; GPPSYN-RXN)
   enzyme: dimethylallyltransferase [Saccharomyces cerevisiae], encoded by FPP1 (YJL167W); located in cytoplasm
   enzyme: dimethylallyltransferase [Homo sapiens], encoded by FDPS (P14324); cofactors: Mg2+
   enzyme: geranyl pyrophosphate synthase [Hevea brasiliensis], encoded by hbgg (Q94ID7)
   enzyme: geranyl diphosphate synthase [Penicillium aethiopicum], encoded by VrtD (D7PHZ5)
   enzyme: geranylpyrophosphate synthase [Arabidopsis thaliana], encoded by GPPS (At2g34630); located in chloroplast
   enzyme: dimethylallyltranstransferase [Methanothermobacter marburgensis], encoded by idsA (MTBMA_c05390); activated by Mn2+ (allosteric), Mg2+ (allosteric)
   enzyme: geranyl pyrophosphate synthase [Mentha x piperita], encoded by GPPS-lsu (Q9SBR3) + GPPS-ssu (Q9SBR4); inhibited by zoledronate (competitive), pamidronate, minodronate (competitive), alendronate, herbicide 14A, risedronate
   enzyme: geranyl diphosphate synthase, gene not recorded (protein GPPS.SSU + GPPS.LSU)
   enzyme: geranyl diphosphate synthase, gene not recorded (protein stellata-2,6,19-triene synthase); cofactors: Mg2+
   enzyme: geranyl pyrophosphate synthase [Capsicum annuum], encoded by GGPPS (P80042)
   enzyme: dimethylallyltransferase [Homo sapiens], encoded by GGPS1 (O95749)
   enzyme: dimethylallyltranstransferase [Artemisia annua], encoded by FPS1 (CTI12_AA043570)
   enzyme: dimethylallyltranstransferase [Arabidopsis thaliana], encoded by FPS1 (At5g47770)
   enzyme: geranyl diphosphate synthase [Escherichia coli], encoded by ispA (b0421); cofactors: Mg2+; inhibited by iodoacetamide; located in cytosol
   enzyme: geranyl diphosphate synthase [Ips pini], encoded by GPPS (Q58GE8)
   enzyme: geranyl diphosphate synthase [Clarkia breweri], encoded by GPPS.LSU, GPPS.SSU
   enzyme: geranyl diphosphate synthase [Aspergillus stellatus], encoded by Stl-SS
2. geranyl diphosphate + isopentenyl diphosphate => (2E,6E)-farnesyl diphosphate + diphosphate (EC 2.5.1.10; FPPSYN-RXN)
   enzyme: farnesyl diphosphate synthase, gene not recorded (protein stellata-2,6,19-triene synthase); cofactors: Mg2+
   enzyme: ω,E,E-farnesyl diphosphate synthase [Homo sapiens], encoded by GGPS1 (O95749)
   enzyme: ω,E,E-farnesyl diphosphate synthase [Ginkgo biloba], encoded by FPS (Q5YJK5); located in cytosol
   enzyme: ω,E,E-farnesyl diphosphate synthase [Mycobacterium tuberculosis], encoded by Rv3398c; cofactors: Mg2+
   enzyme: ω,E,E-farnesyl diphosphate synthase [Capsicum annuum], encoded by GGPPS (P80042)
   enzyme: ω,E,E-farnesyl diphosphate synthase [Arabidopsis thaliana], encoded by FPS1 (At5g47770), FPS2 (At4g17190)
   enzyme: ω,E,E-farnesyl diphosphate synthase [Methanothermobacter marburgensis], encoded by idsA (MTBMA_c05390); activated by Mg2+ (allosteric), Mn2+ (allosteric)
   enzyme: farnesyl diphosphate synthase [Escherichia coli], encoded by ispA (b0421); cofactors: Mg2+; inhibited by iodoacetamide; located in cytosol
   enzyme: ω,E,E-farnesyl diphosphate synthase [Homo sapiens], encoded by FDPS (P14324); cofactors: Mg2+
   enzyme: farnesyl pyrophosphate synthase [Hevea brasiliensis], encoded by hbgg (Q94ID7)
   enzyme: farnesyl diphosphate synthase, gene not recorded (protein phomopsene synthase)
   enzyme: ω,E,E-farnesyl diphosphate synthase [Saccharomyces cerevisiae], encoded by FPP1 (YJL167W); located in cytoplasm
   enzyme: farnesyl diphosphate synthase [Solanum lycopersicum], encoded by LeFPS1 (O65004); cofactors: Mg2+
   enzyme: farnesyl diphosphate synthase [Diaporthe amygdali], encoded by PS
   enzyme: farnesyl diphosphate synthase [Aspergillus stellatus], encoded by Stl-SS
3. (2E,6E)-farnesyl diphosphate + 5 isopentenyl diphosphate => all-trans-octaprenyl diphosphate + 5 diphosphate (EC 2.5.1.90; RXN-8992)
   enzyme: all-trans-octaprenyl-diphosphate synthase [Escherichia coli], encoded by ispB (b3187); cofactors: Mg2+; located in cytosol
   enzyme: octaprenyl diphosphate synthase, gene not recorded (protein solanesyl diphosphate synthase monomer)
4. chorismate => 4-hydroxybenzoate + pyruvate (EC 4.1.3.40; CHORPYRLY-RXN)
   enzyme: chorismate lyase [Methanocaldococcus jannaschii], encoded by MJ0807
   enzyme: chorismate lyase, gene not recorded
   enzyme: chorismate lyase [Escherichia coli], encoded by ubiC (b4039); inhibited by 3-(carboxymethylaminomethyl)-4-hydroxybenzoate (competitive), 4-hydroxybenzaldehyde (competitive), vanillate (competitive), 4-hydroxybenzoate (competitive); located in cytosol
   enzyme: chorismate lyase [Marinomonas mediterranea MMB-1], encoded by bmp6 (F2K0Z1)
   enzyme: chorismate lyase [Hormoscilla spongeliae SP12], encoded by bmp6 (A0A1S6M1P0)
   enzyme: chorismate lyase [Synechocystis sp. PCC 6803], encoded by sll1797 (P73322)
   enzyme: chorismate lyase [Mycobacterium bovis], encoded by Mb2973c (BQ2027_MB2973C)
   enzyme: chorismate lyase [Pseudoalteromonas luteoviolacea 2ta16], encoded by bmp6 (V4HSG8)
   enzyme: chorismate lyase [Mycobacterium tuberculosis], encoded by Rv2949c
5. all-trans-octaprenyl diphosphate + 4-hydroxybenzoate => 3-octaprenyl-4-hydroxybenzoate + diphosphate (EC 2.5.1.39; 4OHBENZOATE-OCTAPRENYLTRANSFER-RXN)
   enzyme: 4-hydroxybenzoate octaprenyltransferase [Escherichia coli], encoded by ubiA (b4040); cofactors: Mg2+; activated by CHAPS; inhibited by deoxycholate, Triton X-100, Tween 80; located in inner membrane (sensu Gram-negative Bacteria)
   follows step 3
6. H+ + 3-octaprenyl-4-hydroxybenzoate => 2-octaprenylphenol + CO2 (EC 4.1.1.98; 3-OCTAPRENYL-4-OHBENZOATE-DECARBOX-RXN)
   enzyme: 3-octaprenyl-4-hydroxybenzoate decarboxylase [Escherichia coli], encoded by ubiD (b3843); cofactors: prenylated FMNH2, Mn2+; activated by L-dithiothreitol, methanol; inhibited by EDTA; located in cytosol, inner membrane (sensu Gram-negative Bacteria)
   enzyme: 3-octaprenyl-4-hydroxybenzoate decarboxylase [Synechocystis sp. PCC 6803], encoded by ubiD (sll0936)
7. 2-octaprenylphenol + oxygen + NADPH + H+ => 3-(all-trans-octaprenyl)benzene-1,2-diol + H2O + NADP+ (EC 1.14.13.240; 2-OCTAPRENYLPHENOL-HYDROX-RXN)
   enzyme: 2-octaprenylphenol 6-hydroxylase [Neisseria meningitidis], encoded by ubiM (E0N696)
   enzyme: 2-octaprenylphenol 6-hydroxylase [Escherichia coli], encoded by ubiI (b2906); located in cytosol
8. S-adenosyl-L-methionine + 3-(all-trans-octaprenyl)benzene-1,2-diol => H+ + 2-methoxy-6-(all-trans-octaprenyl)phenol + S-adenosyl-L-homocysteine (EC 2.1.1.222; 2-OCTAPRENYL-6-OHPHENOL-METHY-RXN)
   enzyme: 2-octaprenyl-6-hydroxyphenol methylase [Escherichia coli], encoded by ubiG (b2232); located in cytosol, inner membrane (sensu Gram-negative Bacteria)
9. 2-methoxy-6-(all-trans-octaprenyl)phenol + oxygen + NADPH + H+ => 2-methoxy-6-all trans-octaprenyl-1,4-benzoquinol + H2O + NADP+ (EC 1.14.13.M56; 2-OCTAPRENYL-6-METHOXYPHENOL-HYDROX-RXN)
   enzyme: 2-octaprenyl-6-methoxyphenol 4-hydroxylase [Escherichia coli], encoded by ubiH (b2907); located in cytosol
   enzyme: 2-methoxy-6-(all-trans-octaprenyl)phenol 4-hydroxylase [Neisseria meningitidis], encoded by ubiM (E0N696)
10. S-adenosyl-L-methionine + 2-methoxy-6-all trans-octaprenyl-1,4-benzoquinol => H+ + S-adenosyl-L-homocysteine + 6-methoxy-3-methyl-2-all-trans-octaprenyl-1,4-benzoquinol (EC 2.1.1.201; 2-OCTAPRENYL-METHOXY-BENZOQ-METH-RXN)
   enzyme: 2-octaprenyl-6-methoxy-1,4-benzoquinol methylase [Escherichia coli], encoded by ubiE (b3833); located in cytosol
11. 6-methoxy-3-methyl-2-all-trans-octaprenyl-1,4-benzoquinol + oxygen + a reduced unknown electron carrier => 3-demethylubiquinol-8 + H2O + an oxidized unknown electron carrier (EC 1.14.99.60; OCTAPRENYL-METHYL-METHOXY-BENZOQ-OH-RXN)
   enzyme: 2-octaprenyl-3-methyl-6-methoxy-1,4-benzoquinol hydroxylase [Escherichia coli], encoded by ubiF (b0662); located in cytosol
   enzyme: 5-demethoxyubiquinol-8 5-hydroxylase [Neisseria meningitidis], encoded by ubiM (E0N696)
12. S-adenosyl-L-methionine + 3-demethylubiquinol-8 => H+ + ubiquinol-8 + S-adenosyl-L-homocysteine (EC 2.1.1.64; DHHB-METHYLTRANSFER-RXN)
   enzyme: 3-demethylubiquinone-8 3-O-methyltransferase [Escherichia coli], encoded by ubiG (b2232); cofactors: Zn2+; activated by L-dithiothreitol; located in cytosol, inner membrane (sensu Gram-negative Bacteria)

Genes (35): FPP1, FDPS, hbgg, VrtD, GPPS, idsA, GPPS-lsu, GPPS-ssu, GGPPS, GGPS1, FPS1, ispA, GPPS.LSU, GPPS.SSU, Stl-SS, FPS, Rv3398c, FPS2, LeFPS1, PS, ispB, MJ0807, ubiC, bmp6, sll1797, Mb2973c, Rv2949c, ubiA, ubiD, ubiM, ubiI, ubiG, ubiH, ubiE, ubiF

Identifier: UBISYN-PWY
Synonyms: superpathway of ubiquinone-8 biosynthesis (prokaryotic); superpathway of ubiquinol-8 biosynthesis (prokaryotic)
Pathway class: Ubiquinol Biosynthesis
Part of: superpathway of chorismate metabolism
Sub-pathways: trans, trans-farnesyl diphosphate biosynthesis; 4-hydroxybenzoate biosynthesis II (bacteria); octaprenyl diphosphate biosynthesis; ubiquinol-8 biosynthesis (early decarboxylation)
Linked pathways: (2E,6E)-farnesyl diphosphate -> trans, trans-farnesyl diphosphate biosynthesis; chorismate -> chorismate biosynthesis I
Expected taxonomic range: Bacteria
Key reactions: 2-octaprenyl-6-hydroxyphenyl methylase; farnesyl diphosphate synthase
References: PMID 13869492, 11455603, 16923914, 11825618, 4288128, 361395, 393264, 13673033, 5727384, 11583838, 14240125, 4351160, 4886765

Summary:
General Background

Ubiquinone (also known as coenzyme Q) is an isoprenoid quinone that functions as an electron carrier in membranes. In eukaryotes ubiquinone is found mostly within the inner mitochondrial membrane, where it functions in respiratory electron transport, transferring two electrons from either complex I (NADH dehydrogenase) or complex II (succinate-ubiquinone reductase) to complex III (bc1 complex). The quinone nucleus of ubiquinone is derived directly from 4-hydroxybenzoate, while the isoprenoid subunits of the polyisoprenoid tail are synthesized via the methylerythritol phosphate pathway I, which feeds isoprene units into the Polyprenyl Biosynthesis pathways.

The number of isoprenoid subunits in the ubiquinone side chain vary in different species. For example, Saccharomyces cerevisiae has 6 such subunits, Escherichia coli K-12 has 8, rat and mouse have 9, and Homo sapiens has 10. The ubiquinones are often named according to the number of carbons in the side chain (e.g. ubi-30) or the number of isoprenoid subunits (e.g. Q-10).

Following addition of the polyprenyl tail, the product (4-hydroxy-3-polyprenylbenzoate), is processed in three steps, namely decarboxylation, oxidation, and methylation. The prokaryotic and eukaryotic pathways differ in the order of these steps: in eukaryotes the compound is oxidized and methylated prior to decarboxylation; in prokaryotes the compound is first decarboxylated, followed by oxidation and methylation [Shepherd96].

The ubiquinone biosynthesis pathway has been elucidated primarily by the use of mutant strains that accumulate pathway intermediates; some of the enzymes in this pathway have not been biochemically characterized.

About This Pathway

ubiquinone-8 (Q-8) is a common form of ubiquinone among bacteria. Most of the Gram-negative facultative anaerobes, such as the enterobacteria, produce Q-8 (in addition to menaquinone-8 and demethylmenaquinone-8). Q-8 has been documented in several strains of Escherichia coli [PMID 13673033], Citrobacter freundii, Enterobacter aerogenes, Pectobacterium carotovorum, Proteus mirabilis, Proteus vulgaris [PMID 4886765] and Serratia marcescens [Bezborodov69], as well as in the non-eneterobacteria Aeromonas hydrophila, Aeromonas caviae [PMID 4886765] and Salinivibrio costicola [Collins81a]. It is also common in aerobic Gram-negative bacteria, including Azotobacter vinelandii [PMID 13673033, 4288128], Azotobacter chroococcum [PMID 13869492], Acinetobacter calcoaceticus anitratus [Denis75], Bordetella pertussis [PMID 4351160], Cupriavidus necator [Yamada68], and various Xanthomonas strains [Ikemoto80]. Q-8 was also found to be the major quinone in an unidentified strain of the gliding bacterium Beggiatoa [Carr67] and in some phototrophic bacteria, including Allochromatium vinosum [PMID 14240125], Halorhodospira halophila, Rubrivivax gelatinosus [PMID 5727384], and a strain of Rhodospirillum [PMID 5727384]. Q-8 is often found as a secondary quinone in Pseudomonas strains [PMID 4886765].

The best studied ubiquinone biosynthesis pathway is that of Escherichia coli K-12, which produces a ubiquinone-8. The first committed step of the pathway is the conversion of chorismate to 4-hydroxybenzoate by chorismate lyase. The enzyme retains and is efficiently inhibited by the product of the reaction, 4-hydroxybenzoate, which may present a control mechanism for the ubiquinone biosynthesis pathway or a mechanism for delivery of 4-hydroxybenzoate to the membrane [PMID 11455603, 11825618].

The second step in the pathway is the transfer of the polyisoprenoid tail onto 4-hydroxybenzoate by the membrane-bound 4-hydroxybenzoate octaprenyltransferase. This is followed by the decarboxylation of the ring structure by 3-octaprenyl-4-hydroxybenzoate carboxy-lyase (or possibly by UbiX) to form 2-octaprenylphenol. Under anaerobic conditions, this compound accumulates in the membrane and is not converted into ubiquinone. Further steps in the pathway require the presence of dioxygen [PMID 361395].

Following is the alternating introduction of three hydroxyl- and three methyl groups. With the exception of the methyltransferase that catalyzes both of the O-methyltransferase reactions, UbiG, none of the enzymes have been studied biochemically and their substrate and cofactor requirements are still unknown.

The enzymes of this pathway may form a membrane-associated complex [PMID 393264]. UbiX shows a genetic interaction with UbiG, suggesting a possible physical interaction within a complex [PMID 16923914].

For the biosynthesis of ubiquinone-8 in yeast, see ubiquinol-8 biosynthesis (eukaryotic).
